Pathway figure: A proposed reaction pathway
Paper: One-pot odourless synthesis of thioesters via in situ generation of thiobenzoic acids using benzoic anhydrides and thiourea. Mohammad Abbasi, et al. Beilstein J Org Chem. 2015;11:1265-1273. PMC4578390, S3
